Transport systems of one family in the Transporter Classification Database (Auxiliary transport proteins).

Rab12 of 244 aas
Example: Rab12 of Homo sapiens
Substrates: GTP
Protein: RAB12 (Q6IQ22) - Ras-related protein Rab-12 - Homo sapiens (Human) - 1 TMS - Recycling endosome membrane / Lipid-anchor / Cytoplasmic side

Rab7a of 207 aas.
Example: Rab7a of Homo sapiens
Substrates: GTP
Protein: RAB7A (P51149) - Ras-related protein Rab-7a - Homo sapiens (Human) - Cytoplasmic vesicle / Peripheral membrane protein / Cytoplasmic side
Structures: 1T91, 1YHN, 3LAW, 6IYB, 6WCW

Rab14 of 215 aas
Example: Rab14 of Homo sapiens
Substrates: GTP
Protein: RAB10 (P61026) - Ras-related protein Rab-10 - Homo sapiens (Human) - Cytoplasmic vesicle membrane / Lipid-anchor / Cytoplasmic side

Rab10 of 200 aas
Example: Rab10 of Homo sapiens
Substrates: GTP
Protein: RAB10 (P61026) - Ras-related protein Rab-10 - Homo sapiens (Human) - Cytoplasmic vesicle membrane / Lipid-anchor / Cytoplasmic side

Rab32 of 225 aas
Example: Rab32 of Homo sapiens
Substrates: GTP
Protein: RAB32 (Q13637) - Ras-related protein Rab-32 - Homo sapiens (Human) - Mitochondrion

Substrates: GTP

Together, these records describe The Ras-related Rab GTPase (RrRG) Family (TC 8.A.248).